Text mining of the figure suggests these Homo sapiens genes: SYK, ACR, CD19, RAC1, PTEN, BAS, CD37, TSC2, BAD, MDM2, RHEB, BRCA1, PEPC, RBL2, MYB, CYC1

Caption: Xihuang pills acts on potential target of PI3K-Akt signaling pathway. The green node represents a potential target for the action of Xihuang pills or an enzyme and compound associated with a potential target.
Paper: Exploring the Pharmacological Mechanisms of Xihuang Pills Against Prostate Cancer via Integrating Network Pharmacology and Experimental Validation In Vitro and In Vivo . Yongrong Wu, et al. Front Pharmacol. 2021;12:791269. PMC8948438, F2
Pathway figure: Exploring the Pharmacological Mechanisms of Xihuang Pills Against Prostate Cancer via Integrating Network Pharmacology and Experimental Validation In Vitro and In Vivo
